Protein: IRS1 (insulin receptor substrate 1)
Species: Homo sapiens
Database: PhosphoSitePlus regulatory sites
Protein type: Adaptor/scaffold; Motility/polarity/chemotaxis
UniProt: P35568

Modified sites with a known effect (21):
- S24 phosphorylation: GYLRKPKsMHKRFFV | domain PH | function: molecular association, regulation | protein binding: PIK3C2A (induced); INSR (induced) | PMID 15849359
- S270 phosphorylation: EFRPRSKsQSSSNCS | function: molecular association, regulation; intracellular localization | protein binding: 14-3-3 beta (induced) | PMID 34253290; 9312143
- S307 phosphorylation: TRRSRTEsITATSPA | function: molecular association, regulation; intracellular localization; phosphorylation | protein binding: INSR (disrupted) | note: disassociation of IRS2 from plasma membrane to cytosol; via cell fractionation experiments;  limits PM-associated PI3K and PIP3 synthesis | PMID 15143153; 16129690; 16914728; 34253290
- S312 phosphorylation: TESITATsPASMVGG | function: protein degradation; molecular association, regulation; intracellular localization | process: apoptosis, altered; cell motility, inhibited | protein binding: IKKA (disrupted); IKKB (disrupted) | PMID 12351658; 12510059; 16914728; 18794113; 37298039
- S323 phosphorylation: MVGGKPGsFRVRASS | function: phosphorylation | note: S323A has increased DOG-uptake and increased IRS-1 pTyr in +insulin. | PMID 16611834
- S330 phosphorylation: SFRVRASsDGEGTMS | function: intracellular localization | note: disassociation of IRS2 from plasma membrane to cytosol;  limits PM-associated PI3K and PIP3 synthesis | PMID 34253290
- T525 phosphorylation: DNRFRKRtHSAGTSP | function: intracellular localization | note: disassociation of IRS2 from plasma membrane to cytosol;  limits PM-associated PI3K and PIP3 synthesis | PMID 34253290
- S527 phosphorylation: RFRKRTHsAGTSPTI | function: intracellular localization | process: signaling pathway regulation | note: disassociation of IRS2 from plasma membrane to cytosol; via cell fractionation experiments; regulates insulin signaling;  limits PM-associated PI3K and PIP3 synthesis | PMID 16914728; 34253290; 35810470
- Y612 phosphorylation: TLHTDDGyMPMSPGV | function: activity, induced; molecular association, regulation | process: cell differentiation, induced; transcription, induced | protein binding: PIK3R1 (induced) | PMID 11416002; 12525499; 22081023
- S616 phosphorylation: DDGYMPMsPGVAPVP | function: molecular association, regulation; intracellular localization; activity, inhibited | process: signaling pathway regulation | protein binding: PIK3R1 (disrupted) | note: morphine-inhibited insulin receptor signaling; via cell fractionation experiments; Phosphorylated S616 results in an inhibition of insulin signaling. | PMID 12917346; 16914728; 9335553
- S629 phosphorylation: VPSGRKGsGDYMPMS | function: molecular association, regulation | protein binding: PIK3R1 (induced) | PMID 17640984
- Y632 phosphorylation: GRKGSGDyMPMSPKS | function: molecular association, regulation | process: cell differentiation, induced; transcription, induced | protein binding: PIK3R1 (induced) | PMID 11416002; 12525499
- S636 phosphorylation: SGDYMPMsPKSVSAP | function: intracellular localization | process: carcinogenesis, induced; cell motility, induced | PMID 16914728; 27014871
- S639 phosphorylation: YMPMSPKsVSAPQQI | function: intracellular localization | note: via cell fractionation experiments | PMID 16914728
- Y662 phosphorylation: QRVDPNGyMMMSPSG | function: molecular association, regulation | process: cell differentiation, induced; transcription, induced | protein binding: PIK3R1 (induced) | PMID 12525499
- S794 phosphorylation: QHLRLSTsSGRLLYA | function: molecular association, regulation; phosphorylation | process: apoptosis, induced; signaling pathway regulation; cell growth, altered | protein binding: PIK3C2A (disrupted); PIK3R1 (disrupted) | note: decreases IRS1-tyrosine phosphorylation, decreases protein synthesis, inhibits Akt/TSC2/p70S6K signaling pathway | PMID 17459875; 20363874
- Y896 phosphorylation: EPKSPGEyVNIEFGS | function: activity, induced; molecular association, regulation; phosphorylation | process: cell cycle regulation | protein binding: GRB2 (induced) | note: regulation of glucose metabolism; Erk1/2 phosphorylation | PMID 11259577; 22081023
- S1101 phosphorylation: GCRRRHSsETFSSTP | function: protein degradation; intracellular localization; activity, inhibited | process: signaling pathway regulation | note: regulates IRS-1-Akt signalling | PMID 15364919; 26956053; 34253290; 36178534; 37890688
- K1186 ubiquitylation: YIDLDLVkDFKQCPQ | function: molecular association, regulation; phosphorylation | process: cell growth, induced; signaling pathway regulation | protein binding: IGF1R (induced) | note: regulates IRS1-tyrosine phosphorylation and IGF1-mediated downstream signaling | PMID 33991522
- K1189 ubiquitylation: LDLVKDFkQCPQECT | function: molecular association, regulation; phosphorylation | process: cell growth, induced; signaling pathway regulation | protein binding: IGF1R (induced) | note: regulates IRS1-tyrosine phosphorylation and IGF1-mediated downstream signaling | PMID 33991522
- S1223 phosphorylation: SSSTRRSsEDLSAYA | function: activity, inhibited | protein binding: SHP-2 (disrupted) | PMID 16020478
